Smac mimetics and TNFA: a dangerous liaison?
Smac mimetics and TNFα: a dangerous liaison?. Hao Wu, et al. Cell. ;131(4):655-658. PMC3184251, Figure 1

In non-stimulated cells, cIAPs bound to TRAF2 ubiquitinate and degrade the kinase NIK thereby inhibiting the non-canonical NF-κB pathway. The addition of Smac mimetics stimulates auto-ubiquitination of cIAPs, resulting in their proteasomal degradation, which in turn leads to the stabilization of NIK. Moreover, TRAF2 “freed” from cIAPs facilitates recruitment of the kinase RIP1 to tumor necrosis factor receptor 1 (TNFR1). This results in the activation of the non-canonical and canonical NF-κB pathways, causing TNFα production in a substantial number of tumor cells. Smac mimetics also lead to sensitivity to TNFα-induced cell death, likely through the degradation of cIAPs, which are inhibitors of apoptosis, and by favoring the formation of a RIP1-dependent caspase-8 activating complex.

Possible Homo sapiens genes, matched automatically to the figure's text: TNF, TRAF2, TRADD, FADD
